Relations of Homo sapiens STK38 in Comparative Toxicogenomics Database, through Pathway Commons
Pathway Commons computed the links between genes from records about chemicals. Many just mean that two genes share a chemical or a treatment in the cited papers.

STK38 has its expression controlled by INS [PMID 28628672]; NOG [PMID 27188386].
STK38 is affected by (-)-epigallocatechin 3-gallate [PMID 22079256]; 17beta-estradiol [PMID 20823114, 31614463]; 2-methylcholine [PMID 21179406]; 3-isobutyl-1-methyl-7H-xanthine [PMID 28628672]; 5-azacytidine [PMID 20823114]; CGP 52608 [PMID 28238834]; FR900359 [PMID 37730182]; Lactic Acid [PMID 30851411]; N(alpha)-methyl-L-tryptophan [PMID 31054353]; Vanadium [PMID 19000753]; Vitamin E [PMID 19244175]; aflatoxin B1 [PMID 27153756]; all-trans-retinoic acid [PMID 33167477]; aristolochic acid A [PMID 33212167]; benzo[a]pyrene [PMID 27901495]; bisphenol F [PMID 28628672]; bucladesine [PMID 20823114]; copper(II) sulfate [PMID 19549813]; cyclosporin A [PMID 25562108]; dexamethasone [PMID 28628672]; dorsomorphin [PMID 27188386]; doxorubicin [PMID 29803840]; fulvestrant [PMID 31601247]; hydralazine [PMID 17183730]; indometacin [PMID 28628672].
STK38 is affected by irinotecan [PMID 15956246]; iron dichloride [PMID 35984750]; lead(0) [PMID 28903495]; leflunomide [PMID 28988120]; medroxyprogesterone acetate [PMID 20823114]; methylmercury chloride [PMID 28001369]; nickel atom [PMID 23195993]; paracetamol [PMID 21420995, 22230336, 33387578]; potassium chromate [PMID 22079256]; quercetin [PMID 21632981]; silicon dioxide [PMID 25895662]; sodium arsenite [PMID 34032870]; temozolomide [PMID 31758290]; testosterone enanthate [PMID 17440010]; urethane [PMID 28818685]; valproic acid [PMID 17183730, 23179753, 24383497, 25979313, 26272509, 27188386 and 1 more]; vorinostat [PMID 27188386].
STK38 is in a complex with RORA.